Activated IkappaB kinase (IKK) complex, Phospho IRD5:KEY dimer, phosphorylates REL in the PGN:PGRP-LC/LE receptor 'signalling complex'

Organism: Drosophila melanogaster
Source: Reactome R-DME-214399

Spatzle (SPZ) dimer binding leads to Toll (TL) receptor homodimerisation and activation.
References, PMID: 15199954

Parent pathway: Catalytic processing of the nuclear factor, REL

Steps (the source gives no order):

1. Activated Phospho IRD5:KEY dimer phosphorylates REL in the PGN:PGRP-LC oligomer receptor 'signalling complex'
Inputs: 2 ATP [cytosol] + PGN:PGRP-LC oligomer:IMD:BG4:DREDD:REL [plasma membrane]
Outputs: PGN:PGRP-LC oligomer:IMD:BG4:DREDD:Phospho REL [plasma membrane] + 2 ADP [cytosol]
Catalyst: KEY:Phospho IRD5 dimer:KEY [cytosol], protein serine/threonine kinase activity (EC 2.7.11.-)
The Drosophila orthologue of IKKB (IRD5) phosphorylates Relish (REL).
Where:
  PGN:PGRP-LC oligomer:IMD:BG4:DREDD:REL = complex of IMD, BG4 (Fadd), REL, DREDD, PGN:PGRP-LC oligomer
  PGN:PGRP-LC oligomer = any of Poly PGN:PGRP-LCx oligomer, Mono PGN:PGRP-LCx:PGRP-LCa
  Poly PGN:PGRP-LCx oligomer = complex of PGRP-LCx oligomer, Poly PGN
  Poly PGN = complex of tat-BP, (GlcNAc+MurNac)n
  Mono PGN:PGRP-LCx:PGRP-LCa = complex of PGRP-LCx:PGRP-LCa, tat-BP
  PGRP-LCx:PGRP-LCa = complex of PGRP-LCa, PGRP-LCx
  PGN:PGRP-LC oligomer:IMD:BG4:DREDD:Phospho REL = complex of IMD, BG4 (Fadd), Phospho REL, DREDD, PGN:PGRP-LC oligomer
  Phospho REL: with phosphorylated residue
  KEY:Phospho IRD5 dimer:KEY = complex of Phospho IRD5 dimer, 2 KEY
  Phospho IRD5 dimer = complex of 2 Phospho IRD5 (IKKbeta)
  Phospho IRD5 (IKKbeta): with O-phospho-L-threonine at 217, O-phospho-L-serine at 221
References, PMID: 11018014, 12732719
Follows, from another pathway: REL binds to DREDD in the PGN:PGRP-LC oligomer receptor 'signalling complex' (in REL binds to DREDD in the PGN:PGRP-LC/LE receptor 'signalling complex'); Activated phosphorylated TAK1 kinase phosphorylates and activates IRD5 (in Activation of the IkappaB kinase complex, KEY:IRD5 dimer:KEY)
Leads on, in another pathway, to: Phosphorylated REL is cleaved by and dissociates from DREDD in the PGN:PGRP-LC oligomer receptor 'signalling complex' (in Phosphorylated REL is cleaved by and dissociates from DREDD)

2. Activated Phospho IRD5:KEY dimer phosphorylates REL in the monomeric PGN:PGRP-LE oligomer receptor 'signalling complex'
Inputs: 2 ATP + Mono PGN:PGRP-LE oligomer:IMD:BG4:DREDD:REL
Outputs: Mono PGN:PGRP-LE oligomer:IMD:BG4:DREDD:Phospho REL + 2 ADP
Takes place in: cytosol
Catalyst: KEY:Phospho IRD5 dimer:KEY, protein serine/threonine kinase activity (EC 2.7.11.-)
The Drosophila orthologue of IKKB (IRD5) phosphorylates Relish (REL).
Where:
  Mono PGN:PGRP-LE oligomer:IMD:BG4:DREDD:REL = complex of IMD, BG4 (Fadd), REL, DREDD, Mono PGN:PGRP-LE oligomer
  Mono PGN:PGRP-LE oligomer:IMD:BG4:DREDD:Phospho REL = complex of IMD, BG4 (Fadd), Phospho REL, DREDD, Mono PGN:PGRP-LE oligomer
References, PMID: 11018014, 12732719
Follows, from another pathway: REL binds to monomeric PGN:PGRP-LE oligomer receptor 'signalling complex' (in REL binds to DREDD in the PGN:PGRP-LC/LE receptor 'signalling complex'); Activated phosphorylated TAK1 kinase phosphorylates and activates IRD5 (in Activation of the IkappaB kinase complex, KEY:IRD5 dimer:KEY)
Leads on, in another pathway, to: Phosphorylated REL is cleaved by and dissociates from DREDD in the monomeric PGN:PGRP-LE oligomer receptor 'signalling complex' (in Phosphorylated REL is cleaved by and dissociates from DREDD)

Participating genes (7): Dredd, Fadd, IKKbeta, PGRP-LC, Rel, imd, key